cholesta-5,7,24-trien-3 beta-ol
Danio rerio, Comparative Toxicogenomics Database, MeSH C007041

Effects on cell and tissue processes:
- [[chromic chloride results in increased abundance of Chromium] which affects lipid metabolic process] which results in increased abundance of cholesta-5,7,24-trien-3 beta-ol, in Embryo, Nonmammalian (PMID 36727205)
- [[Potassium Dichromate results in increased abundance of Chromium] which affects lipid metabolic process] which results in increased abundance of cholesta-5,7,24-trien-3 beta-ol, in Embryo, Nonmammalian (PMID 36727205)
